Malonyl-CoA biosynthesis in Frankia casuarinae (strain DSM 45818 / CECT 9043 / HFP020203 / CcI3)

Class: Lipid metabolism

Sub-pathway: malonyl-CoA from acetyl-CoA
Step 1 of 1: Acetyl-coenzyme A carboxylase carboxyl transferase subunits beta/alpha, gene accD (Francci3_2928), UniProt Q2J8V6, EC 2.1.3.15
  N(6)-carboxybiotinyl-L-lysyl-[protein] + acetyl-CoA = N(6)-biotinyl-L-lysyl-[protein] + malonyl-CoA [RHEA:54728]
  Cofactors: Zn(2+)
  Location: Cytoplasm
